TRAPPC2B (trafficking protein particle complex 2 pseudogene 1)
Signalling relations curated in SPIKE. Organism: Homo sapiens.

- Interacts with: ZBED1 (IP) [PMID 16713569]